The Chromate Ion Transporter (CHR) Family (TC 2.A.51)
=====================================================

Transporter Classification Database family. Class 2: Electrochemical Potential-driven Transporters; subclass 2.A: Porters (uniporters, symporters, antiporters). 12 transport systems.

2.A.51.1.1  Chromate-resistance efflux pump Bacteria and archaea ChrA of Alcaligenes eutrophus
Substrates: chromate(2-)
Protein: chrA1 (P17551) - Chromate transport protein - Cupriavidus metallidurans (strain ATCC 43123 / DSM 2839 / NBRC 102507 / CH34) (Ralstonia metallidurans) - 12 TMS - Cell inner membrane / Multi-pass membrane protein
PMIDs: 2180932, 12471500
Pfam: PF02417

2.A.51.1.2  Chromate-sensitivity anion uptake permease Cyanobacteria SrpC of Synechococcus sp. PCC7942
Substrates: chromate(2-)
Protein: srpC (Q55027) - Probable chromate transport protein - Synechococcus elongatus (strain ATCC 33912 / PCC 7942 / FACHB-805) (Anacystis nidulans R2) - 12 TMS - Cell membrane / Multi-pass membrane protein
PMIDs: 7536734
Pfam: PF02417

2.A.51.1.3  Chromate-resistance efflux pump, ChrA of 416 aas and 11 or 12 TMSs. The chrA gene of Pseudomonas aeruginosa plasmid pUM505 encodes ChrA, which confers resistance to chromate by the energy-dependent efflux of chromate ions (Aguilera et al. 2004). Chromate-sensitive mutants were mostly point mutations affected amino acids clustered in the N-terminal half of ChrA, altering either cytoplasmic regions or transmembrane segments, and replaced residues moderately to highly conserved in ChrA homologs. PhoA and LacZ translational fusions were used to confirm the membrane topology at the N-terminal half of the ChrA protein (Aguilera et al. 2004).
Example: ChrA of Pseudomonas aeruginosa plasmid pUM505 [Bacteria]
Substrates: chromate(2-)
Protein: chrA (P14285) - Chromate transport protein - Pseudomonas aeruginosa - 11 TMS - Cell membrane / Multi-pass membrane protein
PMIDs: 2152903
Pfam: PF02417

2.A.51.1.4  Chromate efflux transporter, ChrA (Aguilar-Barajas et al., 2008)BacteriaChrA of Shewanella sp. strain ANA-3 (A0L3E7)
Substrates: chromate(2-)
Protein: A0L3E7 - Chromate transporter, chromate ion transporter (CHR) family - Shewanella sp. (strain ANA-3) - 10 TMS - Secreted
Pfam: PF02417

2.A.51.1.5  Chromate efflux protein Chr3N/Chr3C, or YwrB/YwrA (Díaz-Magaña et al., 2009). Each protein has 5 TMSs, but they have antiparallel orientation in the membrane: Chr3N has the C-terminus in the cytoplasm while Chr3C has the C-terminus facing the extracellular medium (Martínez-Valencia et al. 2012).
Example: YwrB/YwrA or Chr3N/Chr3C of Bacillus subtilis Chr3N (O05216) Chr3C (O05215) [Bacteria]
Substrates: chromate(2-)
Proteins: chrA (O05215) - Chromate transport protein chrA - Bacillus subtilis (strain 168); chrB (O05216) - Chromate transport protein chrB - Bacillus subtilis (strain 168)
PMIDs: 9353933, 9384377
Pfam: PF02417

2.A.51.1.6  Putative two component chromate porter. The two proteins each have 5 TMSs and are of 195 and 187 aas in length.
Example: Two component transporter of Treponema denticola [Spirochaetes]
Substrates: chromate(2-)
Proteins: Q73LW9 - Chromate transport protein - Treponema denticola; Q73LW8 - Chromate transport protein - Treponema denticola

2.A.51.1.7  Chromate resistance protein, ChrA, of 389 aas and 11 TMSs.
Example: ChrA of E. coli
Substrates: chromate(2-)
Protein: B1VCG0 - ChrA protein - Escherichia coli - 11 TMS

2.A.51.1.8  Chromate efflux transporter, ChrA, of 420 aas and 11 TMSs.
Example: ChrA of Euryarchaeota archaeon TMED141 (marine metagenome)
Substrates: chromate(2-)
Protein: RPG75518.1 - chromate efflux transporter - Euryarchaeota archaeon TMED141 - 13 TMS

2.A.51.1.9  Chromate sensitivity protein, a chromate uptake protein, Chr-1, of 560 aas and 9 - 11 TMSs. N. crassa CHR-1 takes up chromate in a sulfate-independent fashon (Flores-Alvarez et al. 2012).
Example: Chr-1 of Neurospora crassa
Substrates: chromate(2-)
Protein: XP_961667.3 - chromate ion transporter - Neurospora crassa OR74A - 9 TMS

2.A.51.1.10  Uncharacterized protein of 984 aas and 13 TMSs, 1 N-terminal and 12 C-terminal.
Example: UP of Phytophthora fragariae
Substrates: chromate(2-)
Protein: KAE9125137.1 - Phytophthora fragariae

2.A.51.1.11  Uncharacterized protein of 544 aas and 11 TMSs in a 4 + 7 TMS arrangement.
Example: UP of Cavenderia fasciculata
Protein: XP_004352132.1 - hypothetical protein DFA_09475 - Cavenderia fasciculata - 11 TMS

2.A.51.1.12  Chromate transporter of 513 aas and 10 - 12 TMSs (Hori et al. 2014).
Example: Chromate transporter of Klebsormidium nitens
Substrates: chromate(2-)
Protein: GAQ86165.1 - chromate transporter - Klebsormidium nitens - 10 TMS